1-anilino-8-naphthalenesulfonate
Ovis aries, Comparative Toxicogenomics Database, MeSH C027132

Interactions in context:
- 1-anilino-8-naphthalenesulfonate binds to [SPTA1 protein binds to SPTB protein] (PMID 15492010)
